EC 3.1.1.3: triacylglycerol lipase (BRENDA) (part 5 of 23)
Reaction: triacylglycerol + H2O = diacylglycerol + a carboxylate
Application in Diutina rugosa: paper production (removal of pitch, i.e. triglycerides and waxes, from the pulp produced for paper making) [Sharma 2001]; synthesis (synthesis of enantiopure compounds by chemo-, regio-, and stereoselective transformations, catalysation of hydrolysis of water-immiscible triglycerides at water-liquid interface, transesterifications) [Sharma 2001]; codon optimization for improved expression of LIP1 in Pichia pastoris for uuse of the enzyme in industrial processes [Chang 2006a]; biotechnology (the enzyme can be used for hydrolysis and synthesis of various esters, mutagenic modification and optimization of Candida rugosa isozymes for enantioselective, substrate-specific biocatalysis, improvement of thermostability, enantioselectivity, and substrate specificity, possible reactions are hydrolysis, direct esterification, acidolysis, alcoholysis, ester-interchange, and glycerolysis, overview) [Akoh 2004]; nutrition (the enzyme of nonpathogenic Candida rugosa can be used for hydrolysis and synthesis of various esters in food application, mutagenic modification and optimization of isozymes for enantioselective, substrate-specific biocatalysis, improvement of thermostability, enantioselectivity, and substrate specificity, overview) [Akoh 2004]; synthesis (the enzyme can be used for hydrolysis and synthesis of various esters, mutagenic modification and optimization of Candida rugosa isozymes for enantioselective, substrate-specific biocatalysis, improvement of thermostability, enantioselectivity, and substrate specificity, possible reactions are hydrolysis, direct esterification, acidolysis, alcoholysis, ester-interchange, and glycerolysis, overview) [Akoh 2004]; biofuel production (Candida rugosa lipase immobilized on hydrous niobium oxide to be used in the biodiesel synthesis) [Miranda 2011]
Names used in Diutina rugosa: CRL [Sharma 2001, Chang 2006b]; lipase MY [Ueji 2003]; lipase [Maruyama 2003, Pernas 2001, Chang 2006a, Akoh 2004, Perez 2007, Yesiloglu 2011, Miranda 2011, Chang 2011]; Lip1 [Chang 2006a]; the enzyme belongs to the CRL multigne family [Chang 2006a]; LIP [Akoh 2004]; type VII lipase [Perez 2007]; Candida rugosa lipase [Chang 2006b]; LIP3 [Chang 2006b]; CRL (commercial preparation) [Pinheiro 2008]; Lip1 (lipase isoform 1) [Lumor 2008]; lipase AYS [Utsugi 2009]; lipase OF [Utsugi 2009]; LIP2 [Chang 2011]; lipase AY [Kaewprapan 2011]

Protein in Yarrowia lipolytica: Q9P8F7 (four LIP2 isozymes) [Aloulou 2006]; Q9P8F7 [Yu 2007a]; LIP8 (Q872L3), LIP7 (Q872L4) (LIP8 (Q872L3): LIPY8; LIP7 (Q872L4): LipY7p) [Song 2006]; studied in [Yu 2007b, Zhao 2011]; Lip14 (I0CKV2), Lip18 (I0CKV3), Lip8 (Q3HRV6) [Kumari 2012]
Natural substrates and products in Yarrowia lipolytica: olive oil + H2O -> ? [Yu 2007a]
Substrates and products in Yarrowia lipolytica: olive oil + H2O -> ? [Aloulou 2006]; soybean oil + H2O -> ? (substrate is stabilized with egg yolk lecithin) [Aloulou 2006]; tributyrin + H2O -> ? [Aloulou 2006]; trioctanoin + H2O -> ? [Aloulou 2006]; triolein + H2O -> 1,2-diolein + oleate (the enzyme shows a preference for the hydrolysis of the sn-3 ester bond of triolein compared to the sn-1 position; product: higher amount of 1,2-diolein) [Aloulou 2006]; flax seed oil + H2O -> ? [Yu 2007a]; methyl myristate + H2O -> methanol + myristate (best fatty acid methyl ester substrate) [Yu 2007a, Yu 2007b]; the lipase showed a preference for long chain fatty acid methyl esters of C12-C16, substrate specificity, overview [Yu 2007a]; safflower oil + H2O -> ? [Yu 2007a]; soybean oil + H2O -> ? [Yu 2007a]; 4-nitrophenyl laurate + H2O -> 4-nitrophenol + laurate [Song 2006]; substrate specificity of LipY8p, overview [Song 2006]; the lipase showed high activity toward long-chain fatty acid methyl esters with C12C16, overview [Yu 2007b]; olive oil + H2O -> ? (best substrate) [Yu 2007b]; tributyrin + H2O -> dibutyrin + butyrate [Yu 2007b]; tricaprylin + H2O -> dicaprylin + caprylate [Yu 2007b]; trilaurin + H2O -> dilaurin + laurate (low activity) [Yu 2007b]; tripalmitin + H2O -> dipalmitin + palmitate (low activity) [Yu 2007b]; tristearin + H2O -> distearin + stearate (low activity) [Yu 2007b]; 2 triolein + H2O -> 3 oleic acid + 2-monoolein + 1,3-diolein (1,3-specificity for triolein) [Zhao 2011]; 4-nitrophenyl acetate + H2O -> 4-nitrophenol + acetate (about 34% activity compared to 4-nitrophenyl decanoate) [Zhao 2011]; 4-nitrophenyl butyrate + H2O -> 4-nitrophenol + butyrate (about 42% activity compared to 4-nitrophenyl butyrate) [Zhao 2011]; 4-nitrophenyl caprylate + H2O -> 4-nitrophenol + caprylate (about 70% activity compared to 4-nitrophenyl decanoate) [Zhao 2011]; 4-nitrophenyl decanoate + H2O -> 4-nitrophenol + decanoate (100% activity) [Zhao 2011]; 4-nitrophenyl hexanoate + H2O -> 4-nitrophenol + hexanoate (about 40% activity compared to 4-nitrophenyl decanoate) [Zhao 2011]; 4-nitrophenyl laurate + H2O -> 4-nitrophenol + laurate (about 65% activity compared to 4-nitrophenyl decanoate) [Zhao 2011]; 4-nitrophenyl myristate + H2O -> 4-nitrophenol + myristate (about 10% activity compared to 4-nitrophenyl decanoate) [Zhao 2011]; 4-nitrophenyl oleate + H2O -> 4-nitrophenol + oleate (about 3% activity compared to 4-nitrophenyl decanoate) [Zhao 2011]; 4-nitrophenyl palmitate + H2O -> 4-nitrophenol + palmitate [Zhao 2011]
Substrates and products in Yarrowia lipolytica: 4-nitrophenyl palmitate + H2O -> 4-nitrophenol + palmitate (about 8% activity compared to 4-nitrophenyl decanoate) [Zhao 2011]; no phospholipid-hydrolyzing activity is detected with Lip9 [Zhao 2011]; 4-nitrophenyl caproate + H2O -> 4-nitrophenol + caproate (low activity) [Kumari 2012]; 4-nitrophenyl palmitate + H2O -> 4-nitrophenol + palmitate (high activity) [Kumari 2012]; amla oil + H2O -> ? [Kumari 2012]; cotton seed oil + H2O -> ? [Kumari 2012]; groundnut oil + H2O -> ? [Kumari 2012]; tridecanoate + H2O -> ? [Kumari 2012]; trilaurin + H2O -> ? [Kumari 2012]; trimyristin + H2O -> ? [Kumari 2012]; triolein + H2O -> ? [Kumari 2012]; tripalmitin + H2O -> ? [Kumari 2012]; tristearin + H2O -> ? [Kumari 2012]
Metals and ions in Yarrowia lipolytica: Ca2+ (activates 1.23fold at 5 mM) [Yu 2007a]; Ca2+ (about 50% stimulation of activity at 1 mM) [Zhao 2011]; Ca2+ (the enzyme is activated by 6 mM Ca2+) [Kumari 2012]; Mg2+ (does not affect the enzyme activity) [Kumari 2012]
Activators (+) in Yarrowia lipolytica: Lipid (the enzyme requires lipids for activity, complete separation of bound lipids from the enzyme leads to extensive loss of activity) [Aloulou 2006]; sodium taurodeoxycholate (activates at 2 mM) [Aloulou 2006]; the LIP2 is not affected by EDTA, SDS, Tween 80, Span 65, Span 85, Triton X-100, DTT, and 2-mercaptoethanol [Yu 2007a]; beta-mercaptoethanol (1.8fold enhancement of activity at 90% (v/v)) [Kumari 2012]; beta-mercaptoethanol (1.9fold enhancement of activity at 90% (v/v)) [Kumari 2012]; dithiothreitol (1.4fold enhancement of activity at 90% (w/v)) [Kumari 2012]; dithiothreitol (1.5fold enhancement of activity at 90% (w/v)) [Kumari 2012]; dithiothreitol (1.7fold enhancement of activity at 90% (w/v)) [Kumari 2012]
Inhibitors (-) in Yarrowia lipolytica: no inhibition of YLLIP2 by bile salts at micellar concentrations [Aloulou 2006]; Cu2+ [Yu 2007a]; Fe2+ (slight inhibition) [Yu 2007a]; K+ (slight inhibition) [Yu 2007a]; the LIP2 is not affected by Mg2+, Mn2+, EDTA, SDS, Tween 80, Span 65, Span 85, Triton X-100, DTT, and 2-mercaptoethanol [Yu 2007a]; Ni2+ [Yu 2007a, Kumari 2012]; Zn2+ [Yu 2007a]; Co2+ (inhibition at 1 mM) [Zhao 2011]; Cu2+ (about 25% inhibition at 1 mM) [Zhao 2011]; dithiothreitol (inhibition at 1 mM) [Zhao 2011]; EDTA (inhibition at 1 mM) [Zhao 2011]; Fe2+ (inhibition at 1 mM) [Zhao 2011]; Hg2+ (almost complete inhibition at 1 mM) [Zhao 2011]; Mg2+ (inhibition at 1 mM) [Zhao 2011]; Ni2+ (almost complete inhibition at 1 mM) [Zhao 2011]; phenylmethylsulfonyl fluoride (complete inhibition at 1 mM) [Zhao 2011]; Zn2+ (slight inhibition at 1 mM) [Zhao 2011]; 1,10-phenanthroline [Kumari 2012]; Cd2+ [Kumari 2012]; DTNB [Kumari 2012]; Fe2+ [Kumari 2012]; N-bromosuccinamide [Kumari 2012]; phenylmethylsulfonyl fluoride [Kumari 2012]
Specific activity in Yarrowia lipolytica: 2200 µmol/min/mg (purified YLLIP2, substrate soybean oil) [Aloulou 2006]; 10760 µmol/min/mg (purified YLLIP2, substrate tributyrin) [Aloulou 2006]; 12260 µmol/min/mg (purified YLLIP2, substrate olive oil) [Aloulou 2006]; 16920 µmol/min/mg (purified YLLIP2, substrate trioctanoin) [Aloulou 2006]; 21300 µmol/min/mg (purified enzyme, substrate olive oil) [Yu 2007a]; 22900 µmol/min/mg (purified enzyme, substrate safflower oil) [Yu 2007a]; 57.8 µmol/min/mg (purified recombinant LipY8p) [Song 2006]; 62.6 µmol/min/mg (purified recombinant LipY7p) [Song 2006]; 19880 µmol/min/mg (purified extracellular enzyme) [Yu 2007b]
Localisation in Yarrowia lipolytica: extracellular [Yu 2007a]
Post-translational modification in Yarrowia lipolytica: glycoprotein (four isozymes with different glycosylation patterns, overview) [Aloulou 2006]; glycoprotein (LIP2 is a glycosylated protein which contains about 12% sugar, the deglycosylated lipase retains 88% specific activity compared to the untreated lipase) [Yu 2007a]; glycoprotein (the recombinant LipY7p expressed in Pichia pastoris is slightly glycosylated) [Song 2006]; glycoprotein (the recombinant LipY8p expressed in Pichia pastoris is slightly glycosylated) [Song 2006]; glycoprotein (12% sugar content in native and recombinant enzymes, deglycosylation with endoglycosidase H) [Yu 2007b]
Variants in Yarrowia lipolytica: construction of strains containing multicopies of gene lip2 [Aloulou 2006]
Subunits in Yarrowia lipolytica: x * 38000, SDS-PAGE, x * 36874-38481, four glycosylated isozymes, mass spectrometry, x * 33385, nonglycosylated enzyme, mass spectrometry [Aloulou 2006]; x * 38000, LIP2, SDS-PAGE [Yu 2007a]; x * 41000, recombinant LipY7p, SDS-PAGE [Song 2006]; x * 41000, recombinant LipY8p, SDS-PAGE [Song 2006]
Molecular weight in Yarrowia lipolytica: 33385 Da (x * 38000, SDS-PAGE, x * 36874-38481, four glycosylated isozymes, mass spectrometry, x * 33385, nonglycosylated enzyme, mass spectrometry) [Aloulou 2006]; 38000 Da (x * 38000, SDS-PAGE, x * 36874-38481, four glycosylated isozymes, mass spectrometry, x * 33385, nonglycosylated enzyme, mass spectrometry) [Aloulou 2006]; 38000 Da (x * 38000, LIP2, SDS-PAGE) [Yu 2007a]; 41000 Da (x * 41000, recombinant LipY7p, SDS-PAGE) [Song 2006]; 41000 Da (x * 41000, recombinant LipY8p, SDS-PAGE) [Song 2006]
pH optimum in Yarrowia lipolytica: 6 (assay at) [Aloulou 2006]; 8 [Yu 2007a, Yu 2007b]; 8 (assay at) [Song 2006]; 7 [Zhao 2011, Kumari 2012]
pH range in Yarrowia lipolytica: 5.5-9 (activity range, the activity drops off rapidly at pH above 8.0 with only about 20% of maximal activity remaining at pH 9.0) [Yu 2007a]; 3.5-9 (activity range, pH profile, overview) [Yu 2007b]; 5-9 [Zhao 2011]
Temperature optimum in Yarrowia lipolytica: 37 °C (assay at) [Aloulou 2006]; 40 °C [Yu 2007a, Song 2006, Yu 2007b, Kumari 2012]; 45 °C [Song 2006]; 35 °C [Zhao 2011]
Temperature range in Yarrowia lipolytica: 25-45 °C (sharp drop of activity above 45°C, inactive at 60°C) [Yu 2007a]; 25-55 °C (activity range, temperature profile, overview) [Yu 2007b]; 25-45 °C [Zhao 2011]
pH stability in Yarrowia lipolytica: 3 (37°C, 1 h, purified enzyme, about 10% remaining activity, complete inactivation after 2 h, half-life 13 min) [Aloulou 2006]; 4-8 (1 h, 37°C, purified enzyme, 74% remaining activity at pH 4.0, 90% at pH 5.0, 98% at pH 6.0, 88% at pH 7.0, and 48% at pH 8.0, half-life at pH 8.0 is 35 min) [Aloulou 2006]; 8.5 (37°C, purified enzyme, complete inactivation after 2 h) [Aloulou 2006]; 4-10 (purified enzyme, 3 h, 25°C, stable) [Yu 2007a]; 5-10 (3 h, room temperature, recombinant LipY7p, 75% remaining activity) [Song 2006]; 5-10 (3 h, room temperature, recombinant LipY8p, 75% remaining activity) [Song 2006]; 5-9 (about 55% activity at pH 5.0, about 72% activity at pH 6.0, about 90% activity at pH 8.0, about 68% activity at pH 9.0) [Zhao 2011]
Thermal stability in Yarrowia lipolytica: 40 °C (pH 6.0, purified enzyme, half-life is more than 4 h) [Aloulou 2006]; 50 °C (pH 6.0, purified enzyme, half-life is 9 min) [Aloulou 2006]; 30-45 °C (4 h, 30°C and 35°C, the purified lipase retains 95% and 83% activity, respectively, 32% and 5% remaining activity after 4 h at 40°C and 45°C, respectively) [Yu 2007a]; 65 °C (3 h, purified recombinant LipY7p, pH 7.0, 85% remaining activity) [Song 2006]; 65 °C (3 h, purified recombinant LipY8p, pH 7.0, 85% remaining activity) [Song 2006]; 25-45 °C (about 80% activity at 25°C, about 90% activity at 30°C, about 85% activity at 35°C, about 72% activity at 40°C, about 35% activity at 45°C) [Zhao 2011]; 40-80 °C (the enzyme is thermostable with half-life of 49 min at 80°C) [Kumari 2012]; 40-80 °C (the enzyme is thermostable with half-life of 52 min at 80°C) [Kumari 2012]; 40-80 °C (the enzyme is thermostable with half-life of 68 min at 80°C) [Kumari 2012]
Organic solvents in Yarrowia lipolytica: Acetone (30°C, 30 min, about 90% remaining activity at 10%, inactivation at 20%) [Yu 2007a]; DMSO (30°C, 30 min, about 90% remaining activity at 10%, 95% activity at 20%) [Yu 2007a]; Ethanol (30°C, 30 min, about 90% remaining activity at 10%, inactivation at 20%) [Yu 2007a]; isopropanol (30°C, 30 min, about 90% remaining activity at 10%, inactivation at 20%) [Yu 2007a]; Methanol (30°C, 30 min, about 90% remaining activity at 10%, 60% activity at 20%) [Yu 2007a]; DMSO (at 50%, 3 h, room temperature, purified recombinant LipY7p, over 60% remaining activity) [Song 2006]; DMSO (at 50%, 3 h, room temperature, purified recombinant LipY8p, over 60% remaining activity) [Song 2006]
Cloning in Yarrowia lipolytica: enzyme overexpression from genetically modified gene lip2 multicopy strain under control of POX2 promoter [Aloulou 2006]; gene lip2, DNA and amino acid sequence determination and analysis [Yu 2007a]; gene lip7, DNA and amino acid sequence determination and anaylsis, expression of His6-tagged LipY7p in Pichia pastoris strain KM71, expression pattern, overview [Song 2006]; gene lip8, DNA and amino acid sequence determination and anaylsis, expression of His6-tagged LipY8p in Pichia pastoris strain KM71, expression pattern, overview [Song 2006]; gene lip2, phylogenetic tree, overexpression in Pichia pastoris strain X-33 using the Saccharomyces cerevisiae secretion signal peptide, alpha-factor, under the control of the methanol inducible promoter of the alcohol oxidase 1 gene, AOX1, the recombinant enzyme is secreted to the culture medium [Yu 2007b]; expressed in Pichia pastoris GS115 cells [Zhao 2011]; expressed in Escherichia coli HB101 pEZZ18 cells [Kumari 2012]
Purification in Yarrowia lipolytica: LIP2 from engineered strains with lip2 multicopy gene by gel filtration and cation exchange chromatography [Aloulou 2006]; native extracellular enzyme 26.5fold by solvent precipitation, anion exchange and hydrophobic interaction chromatography [Yu 2007a]; recombinant His6-tagged LipY7p from Pichia pastoris strain KM71 by nickel affinity chromatography [Song 2006]; recombinant His6-tagged LipY8p from Pichia pastoris strain KM71 by nickel affinity chromatography [Song 2006]; recombinant enzyme 3.34fold from Pichia pastoris strain X-33 cell culture medium by ultrafiltration and anion exchange chromatography [Yu 2007b]
Application in Yarrowia lipolytica: medicine (the enzyme can be used in enzyme replacement therapy treating pancreatic exocrine insufficiency) [Aloulou 2006]
Names used in Yarrowia lipolytica: fast lipase [Aloulou 2006]; LIP2 [Aloulou 2006, Yu 2007a, Yu 2007b]; YlLip2 [Aloulou 2006, Yu 2007a, Yu 2007b]; extracellular lipase [Yu 2007a, Yu 2007b]; lipase [Song 2006, Zhao 2011]; LipY7p [Song 2006]; LipY8p [Song 2006]; Lip9 [Zhao 2011]; LIP14 [Kumari 2012]; LIP18 [Kumari 2012]; LIP8 [Kumari 2012]

Protein in Moesziomyces antarcticus: multiple enzyme forms [Sharma 2001]; studied in [MOrgan 1997, McCrae 1990, Pilarek 2007, Tanino 2009, Schoffelen 2008, Chen 2008a, Hilterhaus 2008, Choo 2009, Alatorre-Santamaria 2008, Engstroem 2010, Brusamarelo 2010, Juhl 2010, Babaki 2015]; strain DSM 70725, gene calA [Pfeffer 2006]; isozyme b [Fernandez-Lorente 2007]
Reaction and mechanism in Moesziomyces antarcticus: triacylglycerol + H2O = diacylglycerol + a carboxylate (mechanism of 1,3-specific alcoholysis, ping pong bi bi reaction mechanism) [Pilarek 2007]
Natural substrates and products in Moesziomyces antarcticus: tributyrin + H2O -> dibutyrin + butyrate [Pfeffer 2006]; The conversion of the lauric acid is at 80% after 4 h whereas the residual amount of polyglycerol is at 50% at this time. The conversion of polyglycerol remains lower than the conversion of lauric acid, because of the multiple hydroxy functions within the mixture of different glycerol oligomers. The equilibrium of the reaction can be shifted to total conversion by removal of water applying vacuum to the stirred tank reactor. [Hilterhaus 2008]; The synthesis of myristyl myristate by Sepabeads EC-EP/CALB is an example for a biocatalytic surfactant production. [Hilterhaus 2008]
Substrates and products in Moesziomyces antarcticus: lipases A and B display no interfacial activation due to absence of the lid structure which regulates the access to the active site. The enzyme performs estrification of lactic acid and alcohols in hexane [Sharma 2001]; R-ketoprofen + H2O -> ? (lipase B is stereoselective for the R-isomer in an antichiral solvent such as isopentyl methyl ketone or S(+)-carvone) [Sharma 2001]; tributyrin + H2O -> dibutyrin + butyrate [Sharma 2001]; 2-[2-(2,4-difluoro-phenyl)-allyl]-propane-1,3-diol + vinyl acetate -> (S)-acetic acid 4-(2,4-difluoro-phenyl)-2-hydroxymethyl-pent-4-enyl ester + acetic acid 2-acetoxymethyl-4-(2,4-difluoro-phenyl)-pent-4-enyl-ester [MOrgan 1997]; palmitic acid + isopropanol -> isopropyl palmitate + H2O [McCrae 1990]; CalA shows preference for short-chain triglycerides, low activity with hydrophilic esters [Pfeffer 2006]; 4-nitrophenyl palmitate + H2O -> 4-nitrophenol + palmitate [Fernandez-Lorente 2007]; the enzyme performs a reversible monoglyceride isomerization, the rate of iso-propanolysis reactions is higher than propanolysis, mechanism of 1,3-specific alcoholysis, overview [Pilarek 2007]; triacetin + H2O => diacetin + acetate [Pilarek 2007]; tricaprylin + H2O => dicaprylin + caprylate (preferred substrate) [Pilarek 2007]; 4-nitrophenyl butyrate + H2O -> 4-nitrophenol + butyrate [Tanino 2009]; glycerol + 1,8-octanediol + adipic acid -> ? (polycondensation) [Chen 2008a]; triolein + cinnamic acid -> monocinnamoyl oleoyl glycerol + dicinnamoyl oleoyl glyerol + monocinnamoyl dioleoyl glycerol (transesterification) [Choo 2009]; triolein + ferulic acid -> monoferuloyl oleoyl glycerol + monoferuloyl dioleoyl glycerol (transesterification) [Choo 2009]; 4-nitrophenyl 2-(4-methylphenyl)propanoate + H2O -> 4-nitrophenol + 2-(4-methylphenyl)propanoate (55.6% conversion, (S)-selectivity) [Engstroem 2010]; 4-nitrophenyl 2-benzylpropanoate + H2O -> 4-nitrophenol + 2-benzylpropanoate (80.3% conversion, (S)-selectivity) [Engstroem 2010]; 4-nitrophenyl 2-ethylhexanoate + H2O -> 4-nitrophenol + 2-ethylhexanoate (75.3% conversion, (S)-selectivity) [Engstroem 2010]; 4-nitrophenyl 2-methylheptanoate + H2O -> 4-nitrophenol + 2-methylheptanoate (80.7% conversion, (S)-selectivity) [Engstroem 2010]; 4-nitrophenyl 2-phenylbutanoate + H2O -> 4-nitrophenol + 2-phenylbutanoate (17% conversion, (R)-selectivity) [Engstroem 2010]; 4-nitrophenyl 2-phenylpentanoate + H2O -> 4-nitrophenol + 2-phenylpentanoate (88.1% conversion, (R)-selectivity) [Engstroem 2010]
Substrates and products in Moesziomyces antarcticus: 4-nitrophenyl 2-phenylpropanoate + H2O -> 4-nitrophenol + 2-phenylpropanoate (38% conversion, (S)-selectivity) [Engstroem 2010]; the enzyme catalyzes the alcoholysis of soybean oil with ethanol in propane medium [Brusamarelo 2010]; (R)-2-ethylhexanoic acid ethyl ester + H2O -> (R)-2-ethylhexanoate + ethanol [Juhl 2010]; (R)-3,5,5-trimethylhexanoic acid ethyl ester + H2O -> (R)-3,5,5-trimethylhexanoate + ethanol [Juhl 2010]; (S)-2-ethyl hexanoic acid ethyl ester + H2O -> ? [Juhl 2010]; (S)-3,5,5-trimethylhexanoic acid ethyl ester + H2O -> (S)-3,5,5-trimethylhexanoate + ethanol [Juhl 2010]; 2-ethylhexanoic acid ethyl ester + H2O -> ? (lowest activity) [Juhl 2010]; diethyl malate + H2O -> ? [Juhl 2010]; diethyl tartrate + H2O -> ? [Juhl 2010]; dimethyl succinate + H2O -> ? (high activity) [Juhl 2010]; ethyl L-lactate + H2O -> ethanol + L-lactate [Juhl 2010]; isononanoic acid ethyl ester + H2O -> isononanoic acid + ethanol [Juhl 2010]; L-lysine ethyl ester + H2O -> L-lysine + ethanol [Juhl 2010]; methyl caprylate + H2O -> methanol + caprylate (best substrate) [Juhl 2010]; methyl laurate + H2O -> methanol + laurate [Juhl 2010]; lipase B can only convert straight chain fatty acids of different length with a preference toward C5 and C12 [Juhl 2010]; triethyl citrate + H2O -> ? [Juhl 2010]
Activators (+) in Moesziomyces antarcticus: detergents mediate hyperactivation, effect of the detergents is to shift the conformational equilibrium of lipases toward the open form [Fernandez-Lorente 2007]
Inhibitors (-) in Moesziomyces antarcticus: 4-(2-aminoethyl)benzenesulfonyl fluoride hydrochloride (the presence of detergents, e.g. SDS, CTAB, Triton X-100, or Triton X-45, permitts the inhibition of lipase by irreversible covalent inhibitors, e.g. 4-(2-aminoethyl)benzenesulfonyl fluoride hydrochloride, AEBSF, while the enzyme, in the absence of detergent, is not inhibited by these irreversible inhibitors) [Fernandez-Lorente 2007]; competitive substrate inhibition [Pilarek 2007]
KM in Moesziomyces antarcticus: kinetics [Pfeffer 2006]; kinetic model of 1,3-specific triacylglycerols alcoholysis, overview [Pilarek 2007]
Specific activity in Moesziomyces antarcticus: 2033 µmol/min/mg (purified recombinant enzyme) [Pfeffer 2006]; Comparing the course of this reaction for myristyl myristate, to that catalyzed by Novozym 435, the biocatalyst Sepabeads EC-EP-CALB shows similar activity. [Hilterhaus 2008]; The CALB-Sepabeads EC-EP biocatalyst with an enzyme loading of 100 mg/g exhibits high activity towards the direct esterification of polyglycerol and lauric acid. [Hilterhaus 2008]; Using the immobilized lipase B, the synthesis of the bulk chemicals myristyl myristate and polyglycerol laurate can be carried out with an initial reaction rate of 0.40 and 1.24 kU/g. The corresponding half-life time is determined to be 12.9 hours. [Hilterhaus 2008]; the wild type enzyme shows 741, 3.1 and 0.5 units/mg specific activity towards methyl caprylate, isononanoic acid ethyl ester and 2-ethyl hexanonic acid ethyl ester, respectively. Mutant enzyme T138S shows 427, 15.3 and 0.6 units/mg specific activity towards methyl caprylate, isononanoic acid ethyl ester and 2-ethyl hexanonic acid ethyl ester, respectively [Juhl 2010]
Source tissue in Moesziomyces antarcticus: commercial preparation [Fernandez-Lorente 2007, Pilarek 2007]; commercial preparation (Immobilization of CALB on Sepabeads EC-EP support) [Hilterhaus 2008]
Variants in Moesziomyces antarcticus: immobilization of lipase B on Sepharose, alumina, silica, for the latter using precursors Si(OCH3)3 or Si(OCH3)4, providing a highly active, chemically and thermally stable, heterogeneous biocatalyst [Sharma 2001]; immobilization of the enzyme on glyoxyl-agarose at pH 10.0 and 25°C and on BrCN agarose, overview [Fernandez-Lorente 2007]; replacing methionine with azidohomoalanine leads to the introduction of only one accessible azide for reaction with alkynes via the CuI-catalyzed [3 + 2] cycloaddition, also known as the click reaction, a residue-specific substitution leads effectively to an enzyme which can be functionalized at a single defined position and which remains active after non-natural amino acid incorporation and click chemistry [Schoffelen 2008]; F149Y/I150N/F233G (the mutant shows (R)-selectivity) [Engstroem 2010]; F233G (the mutant shows (R)-selectivity and a 30fold increase in activity for most substrates compared to the wild type enzyme) [Engstroem 2010]; D134S (the mutant shows increased activity compared to the wild type enzyme) [Juhl 2010]; I189L (the mutant shows wild type activity) [Juhl 2010]; Q157A (the mutant shows increased activity compared to the wild type enzyme) [Juhl 2010]; Q157I (the mutant shows decreased activity compared to the wild type enzyme) [Juhl 2010]; Q157L (the mutant shows decreased activity compared to the wild type enzyme) [Juhl 2010]; Q157N (the mutant shows decreased activity compared to the wild type enzyme) [Juhl 2010]; Q157S (the mutant shows increased activity compared to the wild type enzyme) [Juhl 2010]; Q157T (the mutant shows increased activity compared to the wild type enzyme) [Juhl 2010]; T138A (the mutant shows decreased activity compared to the wild type enzyme) [Juhl 2010]; T138S (the mutant shows a 5fold increase in hydrolysis of isononanoic acid ethyl ester, but not toward sterically more demanding 2-ethyl hexanoic acid ethyl ester) [Juhl 2010]
Subunits in Moesziomyces antarcticus: x * 50000, about 50000 Da, SDS-PAGE [Juhl 2010]
Molecular weight in Moesziomyces antarcticus: 34270 Da (ESI-TOF mass spectrometry) [Schoffelen 2008]; 33000 Da (SDS-PAGE) [Chen 2008a]; 33000 Da [Hilterhaus 2008]; 50000 Da (x * 50000, about 50000 Da, SDS-PAGE) [Juhl 2010]
pH optimum in Moesziomyces antarcticus: 7 [McCrae 1990, Pfeffer 2006]; 7 (assay at) [Fernandez-Lorente 2007]
pH range in Moesziomyces antarcticus: 7-9 (rapid decrease in activity below pH 7.0 and above pH 9.0) [Pfeffer 2006]
Temperature optimum in Moesziomyces antarcticus: 60 °C [McCrae 1990]; 50-70 °C [Pfeffer 2006]; 25 °C (assay at) [Fernandez-Lorente 2007]; 50 °C (assay at) [Pilarek 2007]
Temperature range in Moesziomyces antarcticus: 10-70 °C (at temperatures over 70°C, the activity decreases dramatically, the activity increases continuously at temperatures from 10°C to 50°C, temperature profile, overview) [Pfeffer 2006]
Thermal stability in Moesziomyces antarcticus: lipase B can be stabilized by covalent immobilization [Sharma 2001]
Stability in Moesziomyces antarcticus: immobilization on the epoxy-activated macroporous resin Amberzyme leads to have far better stability for reuse relative to Novozym 435 for the polycondensation reaction [Chen 2008a]; The stability of Sepabeads EC-EP-CALB is investigated within the solvent-free system polyglycerol+lauric acid. The limiting factor of this system is its high viscosity and the different polarities of the starting materials. This causes a two phase system, whereby the detergent form formed as a product accounts for some leaching of the biocatalyst. These are challenges for the optimized use of the prepared biocatalyst. Using it in a repetitive batch mode gives information about the stability in the esterification reaction. The initial reaction rate is found to be 500 U/g and decreases within eight batches to 130 U/g. [Hilterhaus 2008]
Organic solvents in Moesziomyces antarcticus: hexane (estrification of lactic acid and alcohols in hexane) [Sharma 2001]
Cloning in Moesziomyces antarcticus: CalA, subcloning in Escherichia coli strain DH5alpha, functional expression in Pichia pastoris strain X 33, development of a fed-batch process and a semi-continuous process, overview [Pfeffer 2006]; expressed in Saccharomyces cerevisiae strains YPH499 and YPH500 [Tanino 2009]; expressed in Pichia pastoris strain X33 [Engstroem 2010]
Purification in Moesziomyces antarcticus: recombinant CalA 3.1fold from Pichia pastoris, by cross-flow filtration and cation exchange chromatography [Pfeffer 2006]
Application in Moesziomyces antarcticus: synthesis (synthesis of enantiopure compounds by chemo-, regio-, and stereoselective transformations, catalysation of hydrolysis of water-immiscible triglycerides at water-liquid interface, transesterifications) [Sharma 2001]; synthesis (production of (S)-acetic acid 4-(2,4-difluoro-phenyl)-2-hydroxymethyl-pent-4-enyl ester, which is used as an improved azole antifungal. It shows activity against systemic Candida and pulmonary Aspergillus infections) [MOrgan 1997]; synthesis (production of isopropyl palmitate, which is used in the preparation of soaps, skin creams, lubricants and grease) [McCrae 1990]; biotechnology (biocatalytic surfactant production, for example the synthesis of myristyl myristate.) [Hilterhaus 2008]; biofuel production (lipase catalyzes biodiesel production using soybean oil and ethanol as substrates and pressurized n-propane as solvent) [Brusamarelo 2010]; synthesis (synthesis of biodiesel from canola oil. Complete conversion to fatty acid methyl esters is achieved using the enzyme immobilized on epoxy-functionalized silica, 30% (w/w) tert-butanol by substrate weight, reaction time of 96 h, 50°C and molar ratio of methanol to oil 3:1, which is added to the reaction mixture in three steps. Water suppresses the methanolysis reaction. 85% residual activity after 16 reaction cycles) [Babaki 2015]

References:
[Sharma 2001] Sharma, R.; Chisti, Y.; Banerjee, U.C. Production, purification, characterization, and applications of lipases (2001), Biotechnol. Adv., 19, 627-662.
[Ueji 2003] Ueji, S.i.; Ueda, A.; Tanaka, H.; Watanabe, K.; Okamoto, T.; Ebara, Y. Chemical modification of lipases with various hydrophobic groups improves their enantioselectivity in hydrolytic reactions (2003), Biotechnol. Lett., 25, 83-87.
[Maruyama 2003] Maruyama, T.; Nakajima, M.; Kondo, H.; Kawasaki, K.; Seki, M.; Goto, M. Can lipases hydrolyze a peptide bond? (2003), Enzyme Microb. Technol., 32, 655-657.
[Pernas 2001] Pernas, M.A.; Lopez, C.; Rua, M.L.; Hermoso, J. Influence of the conformational flexibility on the kinetics and dimerization process of two Candida rugosa lipase isoenzymes (2001), FEBS Lett., 501, 87-91.
[MOrgan 1997] MOrgan, B.; Dodds, D.R.; Zaks, A.; Andrews, D.R.; Klesse, R. Enzymatic desymmetrization of prochiral 2-substituted-1,3-propanediols: A practical chemoenzymatic synthesis of a key precursor of SCH51048, a broad-spectrum orally active antifungal agent (1997), J. Org. Chem., 62, 7736-7743.
[McCrae 1990] McCrae, A.R.; Roehl, E.L.; Brand, H.M. Bio-Ester - Bio-Esters, Seifen-Öle-Fette-Wachse (1990), SOeFW-Journal, 116, 201-205.
[Chang 2006a] Chang, S.W.; Lee, G.C.; Shaw, J.F. Codon optimization of Candida rugosa lip1 gene for improving expression in Pichia pastoris and biochemical characterization of the purified recombinant LIP1 lipase (2006), J. Agric. Food Chem., 54, 815-822.
[Akoh 2004] Akoh, C.C.; Lee, G.C.; Shaw, J.F. Protein engineering and applications of Candida rugosa lipase isoforms (2004), Lipids, 39, 513-526.
[Pfeffer 2006] Pfeffer, J.; Richter, S.; Nieveler, J.; Hansen, C.E.; Rhlid, R.B.; Schmid, R.D.; Rusnak, M. High yield expression of lipase A from Candida antarctica in the methylotrophic yeast Pichia pastoris and its purification and characterisation (2006), Appl. Microbiol. Biotechnol., 72, 931-938.
[Perez 2007] Perez, V.H.; da Silva, G.S.; Gomes, F.M.; de Castro, H.F. Influence of the functional activating agent on the biochemical and kinetic properties of Candida rugosa lipase immobilized on chemically modified cellulignin (2007), Biochem. Eng. J., 34, 13-19.
[Aloulou 2006] Aloulou, A.; Rodriguez, J.A.; Fernandez, S.; van Oosterhout, D.; Puccinelli, D.; Carriere, F. Exploring the specific features of interfacial enzymology based on lipase studies (2006), Biochim. Biophys. Acta, 1761, 995-1013.
[Fernandez-Lorente 2007] Fernandez-Lorente, G.; Palomo, J.M.; Cabrera, Z.; Fernandez-Lafuente, R.; Guisan, J.M. Improved catalytic properties of immobilized lipases by the presence of very low concentrations of detergents in the reaction medium (2007), Biotechnol. Bioeng., 97, 242-250.
[Chang 2006b] Chang, S.W.; Lee, G.C.; Shaw, J.F. Efficient production of active recombinant Candida rugosa LIP3 lipase in Pichia pastoris and biochemical characterization of the purified enzyme (2006), J. Agric. Food Chem., 54, 5831-5838.
[Pilarek 2007] Pilarek, M.; Szewczyk, K.W. Kinetic model of 1,3-specific triacylglycerols alcoholysis catalyzed by lipases (2007), J. Biotechnol., 127, 736-744.
[Yu 2007a] Yu, M.; Qin, S.; Tan, T. Purification and characterization of the extracellular lipase Lip2 from Yarrowia lipolytica (2007), Process Biochem., 42, 384-391.
[Song 2006] Song, H.T.; Jiang, Z.B.; Ma, L.X. Expression and purification of two lipases from Yarrowia lipolytica AS 2.1216 (2006), Protein Expr. Purif., 47, 393-397.
[Yu 2007b] Yu, M.; Lange, S.; Richter, S.; Tan, T.; Schmid, R.D. High-level expression of extracellular lipase Lip2 from Yarrowia lipolytica in Pichia pastoris and its purification and characterization (2007), Protein Expr. Purif., 53, 255-263.
[Pinheiro 2008] Pinheiro, R.C.; Soares, C.M.; de Castro, H.F.; Moraes, F.F.; Zanin, G.M. Response surface methodology as an approach to determine optimal activities of lipase entrapped in sol-gel matrix using different vegetable oils (2008), Appl. Biochem. Biotechnol., 146, 203-214.
[Tanino 2009] Tanino, T.; Aoki, T.; Chung, W.Y.; Watanabe, Y.; Ogino, C.; Fukuda, H.; Kondo, A. Improvement of a Candida antarctica lipase B-displaying yeast whole-cell biocatalyst and its application to the polyester synthesis reaction (2009), Appl. Microbiol. Biotechnol., 82, 59-66.
[Schoffelen 2008] Schoffelen, S.; Lambermon, M.H.; van Eldijk, M.B.; van Hest, J.C. Site-specific modification of Candida antarctica lipase B via residue-specific incorporation of a non-canonical amino acid (2008), Bioconjug. Chem., 19, 1127-1131.
[Chen 2008a] Chen, B.; Hu, J.; Miller, E.M.; Xie, W.; Cai, M.; Gross, R.A. Candida antarctica lipase B chemically immobilized on epoxy-activated micro- and nanobeads: catalysts for polyester synthesis (2008), Biomacromolecules, 9, 463-471.
[Hilterhaus 2008] Hilterhaus, L.; Minow, B.; Mueller, J.; Berheide, M.; Quitmann, H.; Katzer, M.; Thum, O.; Antranikian, G.; Zeng, A.P.; Liese, A. Practical application of different enzymes immobilized on sepabeads (2008), Bioprocess Biosyst. Eng., 31, 163-171.
[Lumor 2008] Lumor, S.E.; Akoh, C.C. Esterification and hydrolytic activities of Candida rugosa lipase isoform 1 (LIP1) immobilized on Celite 545, Duolite A7, and Sephadex G-25 (2008), J. Agric. Food Chem., 56, 10396-10398.
[Utsugi 2009] Utsugi, A.; Kanda, A.; Hara, S. Lipase specificity in the transacylation of triacylglycerin (2009), J. Oleo Sci., 58, 123-132.
[Choo 2009] Choo, W.S.; Birch, E.J. Radical scavenging activity of lipophilized products from lipase-catalyzed transesterification of triolein with cinnamic and ferulic acids (2009), Lipids, 44, 145-152.
[Alatorre-Santamaria 2008] Alatorre-Santamaria, S.; Rodriguez-Mata, M.; Gotor-Fernandez, V.; de Mattos, M.C.; Sayago, F.J.; Jimenez, A.I.; Cativiela, C.; Gotor, V. Efficient access to enantiomerically pure cyclic alpha-amino esters through a lipase-catalyzed kinetic resolution (2008), Tetrahedron Asymmetry, 19, 1714-1719.
[Yesiloglu 2011] Yesiloglu, Y.; Sit, L. Biochemical properties of free and immobilized Candida rugosa lipase onto Al2O3: a comparative study (2011), Artif. Cells Blood Substit. Immobil. Biotechnol., 39, 247-251.
[Zhao 2011] Zhao, H.; Zheng, L.; Wang, X.; Liu, Y.; Xu, L.; Yan, Y. Cloning, expression and characterization of a new lipase from Yarrowia lipolytica (2011), Biotechnol. Lett., 33, 2445-2452.
[Miranda 2011] Miranda, M.; Urioste, D.; Andrade Souza, L.T.; Mendes, A.A.; de Castro, H.F. Assessment of the morphological, biochemical, and kinetic properties for Candida rugosa lipase immobilized on hydrous niobium oxide to be used in the biodiesel synthesis (2011), Enzyme Res., 2011, 216435.
[Chang 2011] Chang, S.W.; Li, C.F.; Lee, G.C.; Yeh, T.; Shaw, J.F. Engineering the expression and biochemical characteristics of recombinant Candida rugosa LIP2 lipase by removing the additional N-terminal peptide and regional codon optimization (2011), J. Agric. Food Chem., 59, 6710-6719.
[Engstroem 2010] Engstroem, K.; Nyhlen, J.; Sandstroem, A.G.; Baeckvall, J.E. Directed evolution of an enantioselective lipase with broad substrate scope for hydrolysis of alpha-substituted esters (2010), J. Am. Chem. Soc., 132, 7038-7042.
[Kaewprapan 2011] Kaewprapan, K.; Wongkongkatep, J.; Panbangred, W.; Phinyocheep, P.; Marie, E.; Durand, A.; Inprakhon, P. Lipase-catalyzed synthesis of hydrophobically modified dextrans: activity and regioselectivity of lipase from Candida rugosa (2011), J. Biosci. Bioeng., 112, 124-129.
[Brusamarelo 2010] Brusamarelo, C.Z.; Rosset, E.; de Cesaro, A.; Treichel, H.; de Oliveira, D.; Mazutti, M.A.; Di Luccio, M.; Oliveira, J.V. Kinetics of lipase-catalyzed synthesis of soybean fatty acid ethyl esters in pressurized propane (2010), J. Biotechnol., 147, 108-115.
[Juhl 2010] Juhl, P.B.; Doderer, K.; Hollmann, F.; Thum, O.; Pleiss, J. Engineering of Candida antarctica lipase B for hydrolysis of bulky carboxylic acid esters (2010), J. Biotechnol., 150, 474-480.
[Kumari 2012] Kumari, A.; Gupta, R. Extracellular expression and characterization of thermostable lipases, LIP8, LIP14 and LIP18, from Yarrowia lipolytica (2012), Biotechnol. Lett., 34, 1733-1739.
[Babaki 2015] Babaki, M.; Yousefi, M.; Habibi, Z.; Mohammadi, M.; Brask, J. Effect of water, organic solvent and adsorbent contents on production of biodiesel fuel from canola oil catalyzed by various lipases immobilized on epoxy-functionalized silica as low cost biocatalyst (2015), J. Mol. Catal. B, 120, 93-99 .